MNXR137905: S-Adenosyl-L-methionine:(S)-norlaudanosoline6-O-methyltransferase

Reaction: S-adenosyl-L-homocysteine (MNXM1102167) + (S)-3'-Hydroxycoclaurine (MNXM9504) = S-adenosyl-L-methionine (MNXM1363767) + (S)-norlaudanosoline (MNXM1364803)
Not balanced or not checked.
Compounds:
- S-adenosyl-L-homocysteine (MNXM1102167; chebi:57856), C14H20N6O5S, charge 0, SMILES NC1=NC=NC2=C1N=CN2[C@@H]1O[C@H](CSCC[C@H]([NH3+])C(=O)[O-])[C@@H](O)[C@H]1O
- (S)-3'-Hydroxycoclaurine (MNXM9504; seedM:cpd03929)
- S-adenosyl-L-methionine (MNXM1363767; chebi:59789), C15H23N6O5S, charge 1, SMILES C[S+](CC[C@H]([NH3+])C(=O)[O-])C[C@H]1O[C@@H](N2C=NC3=C2N=CN=C3N)[C@H](O)[C@@H]1O
- (S)-norlaudanosoline (MNXM1364803; chebi:28651), C16H17NO4, charge 0, SMILES OC1=C(O)C=C(C[C@@H]2NCCC3=CC(O)=C(O)C=C32)C=C1

The same reaction in each source database:
- ModelSEED rxn14304 (S-Adenosyl-L-methionine:(S)-norlaudanosoline6-O-methyltransferase): S-Adenosyl-L-methionine + (S)-Norlaudanosoline = S-Adenosyl-homocysteine + 2 H+ + (S)-3'-Hydroxycoclaurine
